CHMP7: pathway-derived functional interactions
Reactome functional interaction network. Organism: Homo sapiens.

- CHMP7 acts on [activation, same complex, shared input] RPS27A, UBA52, UBB, UBC.
- CHMP7 acts on [activation] ARL13B, CETN1, CFTR, GABARAP, GABARAPL1, GABARAPL2, HBB, HDAC6, HSPA8, IFT88, MAP1LC3A, MAP1LC3B, MAP1LC3C, PARK7, PCNT, PLIN2, PLIN3, PPIA, RNASE1.
- CHMP7 is acted on by [catalysis, same complex, same reaction, shared input] VPS4A.
- CHMP7 is acted on by [catalysis, same complex, shared input] CHMP5, VPS4B, VTA1.
- CHMP7 is functionally linked, without direction, to [same complex, same reaction, shared input] MVB12A, MVB12B, TSG101, UBAP1, VPS28, VPS37A, VPS37B, VPS37C, VPS37D.
- CHMP7 is functionally linked, without direction, to [same complex, same reaction] CHMP1A.
- CHMP7 is functionally linked, without direction, to [same complex, shared input] CC2D1B, CHMP2A, CHMP2B, CHMP3, CHMP4A, CHMP4B, CHMP4C, CHMP6, IST1, LEMD2, NEDD4L, PDCD6IP, SNF8, SPAST, VPS25, VPS36.
- CHMP7 is functionally linked, without direction, to [same reaction] BECN1, GSDMD, PIK3C3, PIK3R4, UVRAG.